Glycerophospholipid metabolism in Thermotoga sp. (strain RQ2)

Class: Membrane lipid metabolism

Member: Glycerol-3-phosphate dehydrogenase [NAD(P)+], gene gpsA (TRQ2_0543), UniProt A0A0F6AK91, EC 1.1.1.94
  dihydroxyacetone phosphate + NADH + H(+) => sn-glycerol 3-phosphate + NAD(+) [RHEA:11092]
  dihydroxyacetone phosphate + NADPH + H(+) => sn-glycerol 3-phosphate + NADP(+) [RHEA:11096]
  Location: Cytoplasm
  Function: Catalyzes the reduction of the glycolytic intermediate dihydroxyacetone phosphate (DHAP) to sn-glycerol 3-phosphate (G3P), the key precursor for phospholipid synthesis.
  Evidence for the pathway: by sequence model
